Automatic matches of the figure's words to Homo sapiens gene names (unchecked): NLK, FIS1, SMAD4, APC, PPARA, BAMBI, SOST, SKP1

Caption: Wnt signaling pathway from Kyoto Encyclopedia of Genes and Genomes (KEGG) (SFRP genes are in red box).
Paper: In silico Identification of SFRP1 as a Hypermethylated Gene in Colorectal Cancers. Jongbum Kim, et al. Genomics Inform. 2014 Dec;12(4):171-180. PMC4330251, F3
Pathway figure: Wnt signaling pathway from Kyoto Encyclopedia of Genes and Genomes (KEGG) (SFRP genes are in red box)
